Organism: Homo sapiens

Regulation collected from pathway and interaction resources:
AR (Androgen receptor) regulates transcription of [this gene product] [HTRIdb; PMID 20610535]

Intercellular roles and location: intracellular

Target: FN3KRP
Identifier: Q9HA64
Protein name: Ketosamine-3-kinase